Organism: Homo sapiens

Regulation collected from pathway and interaction resources:
1. PRKN (E3 ubiquitin-protein ligase parkin) inhibits (majority of sources) or activates [this gene product] [BioGRID, HINT, HPRD, KEGG, KEGG-MEDICUS, Lit-BM-17, SIGNOR, SPIKE; PMID 18845538, 14559152, 29180628, 11078524, 16714300, 24722188, 15194120, 20418918]
2. CDK5 (Cyclin-dependent kinase 5) acts on [this gene product] [PhosphoSite, REACH, RLIMS-P, Sparser, iPTMnet; PMID 17224448, 18385322, 25888325]
3. Phosphorylation at Ser17 by CDK5 [PhosphoSite]
4. Binding partners, no direction known: APP [HINT, InnateDB; PMID 21832049]; KAT7 [HPRD, SPIKE; PMID 16169070]; MAGEA2 [HuRI, IntAct; PMID 24722188, 32296183]; NAA38 [HPRD, SPIKE; PMID 15231747, 17145710]; PFN2 [HPRD, SPIKE; PMID 16169070]; SEPTIN1 [HINT, IntAct, Lit-BM-17; PMID 33961781, 24722188, 25416956, 32296183, 26186194]; SEPTIN10 [HINT, IntAct; PMID 33961781, 25416956]; SEPTIN11 [DIP, HINT, HuRI, IntAct, Lit-BM-17, SPIKE; PMID 18330356, 16767699, 33961781, 35271311, 32296183, 17145710]; SEPTIN12 [HINT, HuRI, IntAct; PMID 33961781, 31515488, 32296183, 32814053]; SEPTIN2 [DIP, HINT, HPRD, HuRI, IntAct, Lit-BM-17; PMID 18330356, 33961781, 35271311, 10321247, 24722188, 25416956, 32296183, 32814053]; [this gene product] [HINT, HPRD, IntAct; PMID 15214843, 33639214, 24722188, 25416956]; SEPTIN6 [DIP, HINT, IntAct, Lit-BM-17; PMID 18330356, 33961781, 24722188, 25416956, 32814053, 26186194]; SEPTIN7 [DIP, HINT, IntAct; PMID 18330356, 33961781, 35271311]; SEPTIN8 [BioGRID, HINT, HPRD, IntAct, Lit-BM-17, SPIKE; PMID 12909369, 12023038, 15214843, 16767699, 35271311, 15116257, 17145710]

Intercellular roles and location: intracellular

Target: SEPTIN5
Identifier: Q99719
Protein name: Septin-5